# HrcA regulon

Organism: Rhodobacter sphaeroides 2.4.1
Source: RegPrecise 3
Regulator type: Transcription factor
Regulation mode: repressor
Size: 2 genes in 1 operons
Method: comparative genomics reconstruction; positions are relative to the first gene's start codon

Regulated operons:
Operon groS-groL
  Site: TTGGCACTCGCCTCGGGTGAGTGCTAA at -62 (score 7.5)
  groS (RSP_2310): Heat shock protein 60 family co-chaperone GroES
  groL (RSP_2311): Heat shock protein 60 family chaperone GroEL

Biological process: Heat shock response
Effector: Heat shock
Regulator family: HrcA
Regulator locus tag: RSP_1220
Regulog: HrcA - Rhodobacterales
